2-deoxy-3-dehydro-D-ribonate (cpd45924) in ModelSEED biochemistry

formula C5H7O5, charge -1, mass 147.107; SMILES O=C([O-])CC(=O)[C@H](O)CO; InChIKey FNWZJGILAMUKQY-SCSAIBSYSA-M

Synonyms: 2-deoxy-3-keto-D-ribonate

MetaCyc CPD-22290

Formed in:
- NAD + 2-deoxy-ribonate <=> NADH + H+ + 2-deoxy-3-dehydro-D-ribonate (rxn60425)
Consumed in:
- Acetyl-CoA + 2-deoxy-3-dehydro-D-ribonate <=> Acetoacetate + D-glyceroyl-CoA (rxn57800)